VibF (cpd28331) in ModelSEED biochemistry

formula C14H26N3O8PR2S, charge 0; SMILES *[NH2+][C@@H](COP(=O)([O-])OCC(C)(C)[C@@H](O)C(=O)NCCC(=O)NCCS)C(*)=O

Synonyms: a VibF non-ribosomal peptide synthetase

MetaCyc VibF

Formed in:
- dihydroxyphenyl-5-methyloxazoline-VibF + DHB-NSPD <=> H+ + DHP-mOx-NS-DHB + VibF (rxn21291)
- dihydroxyphenyl-5-methyloxazoline-VibF + DHP-mOx-NS-DHB <=> H+ + Vibriobactin + VibF (rxn21292)
Consumed in:
- L-Threonine + 2,3-dihydroxybenzoate-VibB + VibF <=> 2 H2O + dihydroxyphenyl-5-methyloxazoline-VibF + VibB (rxn21288)
- ATP + L-Threonine + 2,3-dihydroxybenzoate-VibB + VibF <=> H2O + PPi + AMP + ACP + dihydroxyphenyl-5-methyloxazoline-VibF (rxn48333)